Tsku
Organism: Mus musculus
Protein name: Tsukushi

Receptors in cell-cell communication lists:
1. Fzd3 (Frizzled-3): listed by ConnectomeDB2025; PMID 33790026
2. Fzd4 (Frizzled-4): listed by ConnectomeDB2025; PMID 21856951